# Kit (KIT proto-oncogene, receptor tyrosine kinase)

Organism: Homo sapiens
Source: Phospho.ELM

Substrates and sites (1):
- KIT (KIT proto-oncogene, receptor tyrosine kinase): Y568 KVVEEINGNNYVYIDPTQLPY; Y570 VEEINGNNYVYIDPTQLPYDH; Y703 KQEDHAEAALYKNLLHSKESS; Y936 KQISESTNHIYSNLANCSPNR; PMID 9799234, 10377264
